MNXR101957: Nickel transport out via antiport (periplasm)

Reaction: PMF (MNXM01) [side 1] + Ni(2+) (MNXM731950) [side 2] + K(+) (MNXM95) [side 1] = PMF (MNXM01) [side 2] + Ni(2+) (MNXM731950) [side 1] + K(+) (MNXM95) [side 2]
Mass and charge balanced. Transport between compartments.
Compounds:
- PMF (MNXM01; mnx:PMF), H, charge 1, SMILES [H+]
- Ni(2+) (MNXM731950; chebi:49786), Ni, charge 2, SMILES [Ni+2]
- K(+) (MNXM95; chebi:29103), K, charge 1, SMILES [K+]

The same reaction in each source database:
- BiGG NI2t4pp (Nickel transport out via antiport (periplasm)): H+ [cytosol] + Potassium [cytosol] + Nickel [periplasm] = Nickel [cytosol] + H+ [periplasm] + Potassium [periplasm]
